NAD(+) biosynthesis in Bacillus cereus (strain AH820)

Class: Cofactor biosynthesis

Sub-pathway: deamido-NAD(+) from nicotinate D-ribonucleotide
Step 1 of 1: Probable nicotinate-nucleotide adenylyltransferase, gene nadD (BCAH820_4354), UniProt B7JNW4, EC 2.7.7.18
  nicotinate beta-D-ribonucleotide + ATP + H(+) = deamido-NAD(+) + diphosphate [RHEA:22860]
  Function: Catalyzes the reversible adenylation of nicotinate mononucleotide (NaMN) to nicotinic acid adenine dinucleotide (NaAD).
  Evidence for the pathway: by sequence model

Sub-pathway: NAD(+) from deamido-NAD(+) (ammonia route)
Step 1 of 1: NH(3)-dependent NAD(+) synthetase, gene nadE (BCAH820_2031), UniProt B7JKI8, EC 6.3.1.5
  deamido-NAD(+) + NH4(+) + ATP = AMP + diphosphate + NAD(+) + H(+) [RHEA:21188]
  Evidence for the pathway: by sequence model

Sub-pathway: quinolinate from iminoaspartate
Step 1 of 1: Quinolinate synthase, gene nadA (BCAH820_4508), UniProt B7JQ14, EC 2.5.1.72
  iminosuccinate + dihydroxyacetone phosphate => quinolinate + phosphate + 2 H2O + H(+) [RHEA:25888]
  Cofactors: [4Fe-4S] cluster
  Location: Cytoplasm
  Evidence for the pathway: by sequence model
